EC 7.4.2.5: bacterial ABC-type protein transporter (BRENDA) (part 3 of 6)

KM:
- ATP hydrolysis rate 10.5 nmol phosphate/min/nmol SecA1; Mycobacterium tuberculosis [Hou 2008]
- ATP hydrolysis rate SecA wild-type 6.1 nmol phosphate/min/nmol enzyme; Escherichia coli [Hou 2008]
- ATP hydrolysis rate SecA2 wild-type 19.7, K115R mutant 25.0, K115A mutant 13.5 nmol Pi/min/nmol enzyme; Mycobacterium tuberculosis [Hou 2008]
- 0.000161 mM for RRYQKSTEL (pH 7.4, 32°C); Homo sapiens [Gorbulev 2001]
- 0.000574 mM for RRYNASTEL (pH 7.4, 32°C); Homo sapiens [Gorbulev 2001]
- 0.05 mM for ATP; Escherichia coli [Robson 2009]
- 0.143 mM for ATP (mutant N95CC treated with diamide, presence of DTT); Escherichia coli [Or 2007]
- 0.174 mM for ATP (mutant Q701H); Homo sapiens [Ernst 2006]
- 0.18 mM for ATP (mutant D668/Q701H); Homo sapiens [Ernst 2006]
- 0.263 mM for ATP (mutant N95CC treated with diamide, absence of DTT); Escherichia coli [Or 2007]
- 0.3 mM for ATP (pH 7.4, 32°C); Homo sapiens [Gorbulev 2001]
- 0.36 mM for ATP (wild-type enzyme); Escherichia coli [Zaitseva 2005]
- 0.6 mM for ATP (pH 9.0, 30°C); Saccharomyces cerevisiae [Janas 2003]
- 0.63 mM for ATP (mutant enzyme Y477W); Escherichia coli [Zaitseva 2005]
- 0.65 mM for ATP (pH 8.0, 25°C, 10 mM NaCl); Escherichia coli [Benabdelhak 2005]
- 1.09 mM for ATP (pH 8.0, 25°C, 50 mM NaCl); Escherichia coli [Benabdelhak 2005]
- 1.5 mM for ATP (pH 8.0, 25°C, 100 mM NaCl); Escherichia coli [Benabdelhak 2005]
- 2.33 mM for ATP (pH 8.0, 25°C, 200 mM NaCl); Escherichia coli [Benabdelhak 2005]

kcat:
- 0.0005 s-1 for ATP (mutant Q701H); Homo sapiens [Ernst 2006]
- 0.001 s-1 for ATP (mutant D668/Q701H); Homo sapiens [Ernst 2006]
- 0.021 s-1 for ATP (mutant enzyme Y477W); Escherichia coli [Zaitseva 2005]
- 0.093 s-1 for ATP (wild-type enzyme); Escherichia coli [Zaitseva 2005]
- 0.11 s-1 for ATP (pH 8.0, 25°C, 200 mM NaCl); Escherichia coli [Benabdelhak 2005]
- 0.2 s-1 for ATP (pH 8.0, 25°C, 100 mM NaCl); Escherichia coli [Benabdelhak 2005]
- 0.31 s-1 for ATP (pH 8.0, 25°C, 50 mM NaCl); Escherichia coli [Benabdelhak 2005]
- 0.33 s-1 for ATP (pH 8.0, 25°C, 10 mM NaCl); Escherichia coli [Benabdelhak 2005]
- 25 s-1 for ATP (pH 9.0, 30°C); Saccharomyces cerevisiae [Janas 2003]
- 5 s-1 for ATP (pH 7.4, 32°C); Homo sapiens [Gorbulev 2001]

Specific activity:
- 10 nM Pi/min/nM SecA in presence of Escherichia coli PE/anionic phospholipid membranes; Escherichia coli [Ahn 2009]
- 425 mol ATP/min/mol SecA in presence of 0.2 micromol preprotein translocation substrate proOmpA in urea; Escherichia coli [Robson 2009]
- circa 1.8 pMol Pi/pMol 6His-SecA2/min, measured in an assay containing 2.5 mM Mg2+; Streptococcus gordonii [Bensing 2009]
- circa 7 pMol phosphate/pMol 6His-SecA/min measured in an assay containing 0.1 mM Mg2+; Streptococcus gordonii [Bensing 2009]
- in ATPase translocation activity assay with preprotein translocation substrate proOmpA: circa 0.8 mM ATP/2 micromol SecA after 1 min, mutant SecA proteins with deletions of amino acids between 2-11 shows ATPase translocation activity around 0.25 mM ATP/2 micromol SecA after 1 min; Escherichia coli [Mao 2009]
- translocation ATPase activity: 0.9 nmol phosphate/microgramm SecA/min, mutants lacking 2 to 11 residues of the amino terminus of SecA shows defect translocation ATPase activities (below 0.1 nmol phosphate/microgramm/min); Escherichia coli [Das 2008]
- 0.00000022 µmol/min/mg (peptide transport rate, K545A/H699A mutant, in the presence of 3 mM ATP); Homo sapiens [Demirel 2007]
- 0.00000022 µmol/min/mg (peptide transport rate, wild type, in the presence of 3 mM ATP and 1 mM orthovanadate); Homo sapiens [Demirel 2007]
- 0.00000026 µmol/min/mg (peptide transport rate, K545A/H699A mutant, in the presence of 3 mM ATP and 500 microM competitor peptide RRYQKSTEL); Homo sapiens [Demirel 2007]
- 0.00000026 µmol/min/mg (peptide transport rate, wild type, in the presence of 3 mM AMP); Homo sapiens [Demirel 2007]
- 0.0000003 µmol/min/mg (peptide transport rate, K545A/H699A mutant, in the presence of 3 mM ATP and 1 mM orthovanadate); Homo sapiens [Demirel 2007]
- 0.00000035 µmol/min/mg (peptide transport rate, wild type, in the presence of 3 mM ATP and 500 microM competitor peptide RRYQKSTEL); Homo sapiens [Demirel 2007]
- 0.00000039 µmol/min/mg (peptide transport rate, K545A/H699A mutant, in the presence of 3 mM AMP); Homo sapiens [Demirel 2007]
- 0.00000156 µmol/min/mg (peptide transport rate, wild type, in the presence of 3 mM ATP); Homo sapiens [Demirel 2007]
- 0.000003 µmol/min/mg (peptide transport rate, TAPL reconstitution in liposomes of defined lipid composition, DOPC-eggPG, 9 to 1); Homo sapiens [Zhao 2008]
- 0.000004 µmol/min/mg (peptide transport rate, TAPL reconstitution in liposomes of defined lipid composition, DOPC-DOPE, 9 to 1); Homo sapiens [Zhao 2008]
- 0.000006 µmol/min/mg (peptide transport rate, TAPL reconstituted in liposomes prepared from bovine heart lipids); Homo sapiens [Zhao 2008]
- 0.000011 µmol/min/mg (peptide transport rate, TAPL reconstituted in liposomes prepared from bovine brain lipids); Homo sapiens [Zhao 2008]
- 0.000023 µmol/min/mg (peptide transport rate, TAPL reconstituted in liposomes prepared from bovine liver lipids); Homo sapiens [Zhao 2008]
- 0.000028 µmol/min/mg (peptide transport rate); Homo sapiens [Zhao 2008]
- 0.000045 µmol/min/mg (peptide transport rate, TAPL reconstituted in liposomes prepared from Escherichia coli lipids, 100% phosphatidylcholine); Homo sapiens [Zhao 2008]
- 0.00007 µmol/min/mg (peptide transport rate, TAPL reconstitution in liposomes composed of DOPC and 90% DOPS); Homo sapiens [Zhao 2008]
- 0.000075 µmol/min/mg (peptide transport rate, TAPL reconstitution in liposomes of defined lipid composition, DOPC-DOPA, 9 to 1); Homo sapiens [Zhao 2008]
- 0.000095 µmol/min/mg (peptide transport rate, TAPL reconstitution in liposomes composed of DOPC and 10% DOPS); Homo sapiens [Zhao 2008]
- 0.000112 µmol/min/mg (peptide transport rate); Homo sapiens [Zhao 2008]
- 0.000115 µmol/min/mg (peptide transport rate, TAPL reconstituted in liposomes prepared from Escherichia coli lipids, 70% phosphatidylcholine); Homo sapiens [Zhao 2008]
- 0.000135 µmol/min/mg (peptide transport rate, TAPL reconstitution in liposomes of defined lipid composition, DOPC-DOPS, 9 to 1); Homo sapiens [Zhao 2008]
- 0.000245 µmol/min/mg (peptide transport rate, TAPL reconstitution in liposomes composed of DOPC and 70% DOPS); Homo sapiens [Zhao 2008]
- 0.00026 µmol/min/mg (peptide transport rate, TAPL reconstitution in liposomes composed of DOPC and 30% DOPS); Homo sapiens [Zhao 2008]
- 0.00028 µmol/min/mg (peptide transport rate); Homo sapiens [Zhao 2008]
- 0.000295 µmol/min/mg (peptide transport rate); Homo sapiens [Zhao 2008]
- 0.00042 µmol/min/mg (peptide transport rate, TAPL reconstituted in liposomes prepared from Escherichia coli lipids); Homo sapiens [Zhao 2008]
- 0.000423 µmol/min/mg (peptide transport rate, TAPL reconstitution in liposomes composed of DOPC and 50% DOPS); Homo sapiens [Zhao 2008]
- 0.000477 µmol/min/mg (peptide transport rate); Homo sapiens [Zhao 2008]
- 0.000505 µmol/min/mg (peptide transport rate, TAPL reconstitution in Eschericha coli liposomes, for comparison); Homo sapiens [Zhao 2008]
- 0.000533 µmol/min/mg (peptide transport rate); Homo sapiens [Zhao 2008]
- 0.000535 µmol/min/mg (peptide transport rate, TAPL reconstitution in liposomes of defined lipid composition, for comparison in Eschericha coli liposomes); Homo sapiens [Zhao 2008]
- 0.00055 µmol/min/mg (peptide transport rate, TAPL reconstituted in liposomes prepared from Escherichia coli lipids, no phosphatidylcholine); Homo sapiens [Zhao 2008]
- 0.000673 µmol/min/mg (peptide transport rate); Homo sapiens [Zhao 2008]
- 0.000715 µmol/min/mg (peptide transport rate); Homo sapiens [Zhao 2008]
- 0.001 µmol/min/mg (PaSecAN236, liposome); Pseudomonas aeruginosa [Yu 2006]
- 0.00127 µmol/min/mg (peptide transport rate, TAPL reconstituted in liposomes prepared from Escherichia coli lipids, 50% phosphatidylcholine); Homo sapiens [Zhao 2008]
- 0.00129 µmol/min/mg (peptide transport rate); Homo sapiens [Zhao 2008]
- 0.00132 µmol/min/mg (peptide transport rate, TAPL reconstituted in liposomes prepared from Escherichia coli lipids, 10% phosphatidylcholine); Homo sapiens [Zhao 2008]
- 0.00168 µmol/min/mg (peptide transport rate, TAPL reconstituted in liposomes prepared from Escherichia coli lipids, 30% phosphatidylcholine); Homo sapiens [Zhao 2008]
- 0.0036 µmol/min/mg (PaSecAL43P); Pseudomonas aeruginosa [Yu 2006]
- 0.0065 µmol/min/mg (PaSecAL43P, liposome); Pseudomonas aeruginosa [Yu 2006]
- 0.0065 µmol/min/mg (PaSecAN236, PaSecAL43P); Pseudomonas aeruginosa [Yu 2006]
- 0.052 µmol/min/mg (PaSecAN236, PaSecAL43P, liposome); Pseudomonas aeruginosa [Yu 2006]
- 1.93 µmol/min/mg (pH 7.4, 32°C, substrate RRYNASTEL); Homo sapiens [Gorbulev 2001]
- 2.02 µmol/min/mg (pH 7.4, 32°C, substrate RRYQKSTEL); Homo sapiens [Gorbulev 2001]

Function:
- malfunction (enzyme ablation results in 3-5fold reduction in the in vivo rate and extent of valacyclovir absorption); Mus musculus [Brandsch 2013]
- physiological function (Both SecA and the ribosome need to interact with the translocon during membrane protein insertion. SecA and ribosome binding to the translocon is mutually exclusive, implying that during membrane protein insertion, both ligands bind the translocon in a sequential manner); Escherichia coli [Wu 2012]
- physiological function (SecA ATPase associates with the SecY complex to push preproteins across the bacterial membrane. One SecY copy is sufficient to bind SecA and the preprotein, but only the SecY dimer together with acidic lipids supports the activation of the SecA translocation ATPase. In nanodiscs, the dimer is predominantly arranged in a back-to-back manner and remains active even if a constituent SecY copy is defective for SecA binding. In membrane vesicles and in intact cells, the coproduction of two inactive SecYs, one for channel gating and the other for SecA binding, recreates a functional translocation unit); Escherichia coli [Dalal 2012]
- physiological function (Similarly to a SecA2 deletion mutant, a SecA2 ATPase bearing a mutated nucleotide binding site exhibits rough colonies, a bacterial chaining phenotype, an impaired protein secretion profile, and in vivo virulence in comparison to wild-type Listeria monocytogenes. Mice immunized with the SecA2 nucelotide binding site mutant are not protected against secondary infection with wild-type Listeria monocytogenes and do not develop CCL3+ memory CD8+ T cells); Listeria monocytogenes [Rahmoun 2011]
- physiological function (mechanism of Sap-mediated import of antimicrobial peptides, a strategy to reduce periplasmic and inner membrane accumulation of these host defense peptides. Antimicrobial peptides localize to the bacterial cytoplasm of the wild-type strain and are susceptible to cytoplasmic peptidase activity. In bacteria lacking a functional Sap permease complex, antimicrobial peptides accumulate in the periplasm. The periplasmic binding protein SapA binds antimicrobial peptides and is required for virulence in vivo); Haemophilus influenzae [Shelton 2011]
- physiological function (multiple SecA molecules drive translocation across a single translocon with SecG inversion. Model of proOmpA translocation suggests that a single catalytic cycle of SecA causes translocation of 1013 kDa with ATP binding and hydrolysis, and SecG inversion is required when the next SecA cycle begins with additional ATP hydrolysis); Escherichia coli [Morita 2012]
- physiological function (role for the SecA2 pathway in the cell wall localization of solute binding proteins that work with ABC transporters to import solutes. Additionally, SecA2 has a profound effect on the cell wall localization of the Mce1 and Mce4 lipid transporters, which contribute to Mycobacterium tuberculosis virulence. A relationship exists between SecA2 and the hypoxia-induced DosR regulon associated with Mycobacterium tuberculosis latency. Nearly half of the transcriptionally controlled DosR regulon of cytoplasmic proteins are detected at higher levels in the secA2 mutant versus wild-type); Mycobacterium tuberculosis [Feltcher 2015]
- physiological function (the enzyme contributes to water absorption in the colon); Mus musculus, Homo sapiens, Rattus norvegicus [Wuensch 2013]

Expression:
- short-term fasting results in up-regulation of PepT1 mRNA levels, while prolonged fasting results in down-regulation. The resumption of feeding results in up-regulation of PepT1 above pre-fasted levels; Fundulus heteroclitus [Bucking 2012]
- up-regulated (high expression during senescence); Arabidopsis thaliana [Weichert 2012]
- up-regulated (peptide transporter 1 mRNA expressions is increased at 5-7 days post hatching); Anguilla japonica [Ahn 2013]

Localisation:
- cell envelope; Mycolicibacterium smegmatis, Mycobacterium tuberculosis [Rigel 2009]
- cell septum (SecA-dependent secretion and SrtA anchoring machineries are spatially coupled and localized at the division septum in exponentially growing cultures); Streptococcus agalactiae [Brega 2013]
- cytoplasm; Streptococcus parasanguinis, Mycobacterium tuberculosis, Mycolicibacterium smegmatis, Escherichia coli [Chen 2006, Gibbons 2007, Wang 2008, Hou 2008]
- cytoplasmic membrane; Streptococcus parasanguinis, Mycobacterium tuberculosis, Mycolicibacterium smegmatis, Escherichia coli, Pseudomonas aeruginosa, Rattus norvegicus, Mus musculus [Chen 2006, Gibbons 2007, Wang 2008, Hou 2008, Mori 2006, Sugai 2007, Mori Hiroyuk 2006, Yu 2006, Beale 2015]
- cytosol; Escherichia coli, Bacteria, Mycolicibacterium smegmatis, Mycobacterium tuberculosis [Mori 2006, Sugai 2007, Robson 2007, Mori Hiroyuk 2006, Rigel 2009]
- cytosol (SecA ATPase); Escherichia coli [Or 2007]
- endoplasmic reticulum membrane; Homo sapiens, Rattus norvegicus, Mus musculus [Koch 2006, Keusekotten 2006, Ernst 2006, Perria 2006, Papadopoulos 2007]
- inner membrane (SecY channel); Escherichia coli [Or 2007]
- lysosomal membrane; Homo sapiens [Zhao 2008, Kawai 2009]
- lysosome; Homo sapiens [Herget 2006, Demirel 2007, Demirel 2010, Tumulka 2013]
- membrane; Escherichia coli, Homo sapiens, Bacteria, Rattus norvegicus, Streptococcus gordonii, Caenorhabditis elegans, Anguilla japonica, Mus musculus [Jilaveanu 2005, Demirel 2007, Robson 2007, Ahn 2009, Ohara 2008, Das 2008, Bensing 2009, Mao 2009, Cooper 2008, Kawai 2009, Demirel 2010, Wu 2012, Ahn 2013, Yang 2013, Tumulka 2013]
- membrane (HylB C-terminal residues located in the cytoplasm); Escherichia coli [Koronakis 1993]
- membrane (LcnC, N- and C-terminal parts located in the cytoplasm); Lactococcus lactis [Franke 1999]
- membrane (LctE and LctG transmembrane domains, Lctf ATP-binding domain); Lactococcus lactis [Rince 1997]
- membrane (SpaF, ATP-binding protein, membrane spanning domain located at C-terminus); Bacillus subtilis [Klein 1994]
- membrane (TAP1 and TAP2, hydrophobic N-terminus, C-terminal ABC domain); Homo sapiens, Rattus norvegicus, Mus sp. [Wandersman 1998]
- membrane (inner membrane); Escherichia coli [Morita 2012]
- membrane (inner membrane detected by immunoblotting, ExeA, cytoplasmic domain with ATP-binding site); Aeromonas hydrophila [Howard 1996]
- mitochondrial inner membrane; Homo sapiens [Herget 2006]
- mitochondrial membrane; Homo sapiens [Elliott 2009]
- mitochondrion; Saccharomyces cerevisiae [Janas 2003]
- plasma membrane; Escherichia coli, Bacteria [Jilaveanu 2007, Erlandson 2008a]
- tonoplast; Arabidopsis thaliana [Weichert 2012, Komarova 2012]
- vesicle (inner membrane vesicle); Escherichia coli [Nouwen 2009]

Source tissue:
- expression both in seawater- and freshwater-acclimated fish; Fundulus heteroclitus [Bucking 2012]
- expression only in seawater-acclimated fish; Fundulus heteroclitus [Bucking 2012]
- high expression during senescence; Arabidopsis thaliana [Weichert 2012]
- not detected in brain, heart, gill, liver. esophagus, stomach, rectum, head kidney, body kidney, urinary bladder, and muscle; Anguilla japonica [Ahn 2013]
- biliary duct; Mus musculus [Brandsch 2013]
- BRE-169 cell (TAP1-deficient skin fibroblast cell line); Homo sapiens [Demirel 2007]
- Burkitt lymphoma cell; Homo sapiens [Demirel 2007]
- colon (in the distal part of the colon but not in proximal colon); Mus musculus, Homo sapiens, Rattus norvegicus [Wuensch 2013]
- DU-145 cell; Homo sapiens [Negom Kouodom 2012]
- HEK-293T cell; Homo sapiens [Demirel 2007, Demirel 2010]
- HeLa cell; Homo sapiens [Demirel 2007, Demirel 2010]
- intestine; Anguilla japonica, Mus musculus, Homo sapiens, Rattus norvegicus [Ahn 2013, Brandsch 2013, Poirier 2012, Yang 2013]
- intestine (tissue-specific expression of genes haf-4 and haf-9: both recombinant GFP-tagged HAF-4 and HAF-9 are mainly localized on the membrane of non-acidic but LAMP homologue-positive intestinal granules from larval to adult stage); Caenorhabditis elegans [Kawai 2009]
- kidney; Mus musculus [Brandsch 2013]
- L-540 cell; Homo sapiens [Negom Kouodom 2012]
- lymphoma cell (Burkitt lymphoma cell, i.e. Raji cell); Homo sapiens [Gorbulev 2001]
- MDA-MB-435 cell; Homo sapiens [Elliott 2009]
- melanoma cell; Homo sapiens [Elliott 2009]
- monocyte (TAPL expression is strongly induced during differentiation of monocytes to dendritic cells and to macrophages); Homo sapiens [Demirel 2007]
- nasal epithelium; Mus musculus [Brandsch 2013]
- OV2008/C13 cell (cisplatin resistant cell); Homo sapiens [Negom Kouodom 2012]
- PC-3 cell; Homo sapiens [Negom Kouodom 2012]
- pollen; Arabidopsis thaliana [Weichert 2012]
- prostate cancer cell; Mus musculus [Brandsch 2013]
- seed (in grain-filling seeds, expression of isoforms OsPTR4, OsPTR7 and OsPTR8 increases from early to late stages of seed development and that of OsPTR2, OsPTR3 and OsPTR6 decreases); Oryza sativa [Ouyang 2010]
- STF1-169 cell (TAP2-deficient skin fibroblast cell line); Homo sapiens [Demirel 2007]
- T2 cell (human TAP-deficient lymphoblastoid cell, expressing rat wild-type TAP or single rat TAP1 or TAP2 chains); Rattus norvegicus [Keusekotten 2006]
- THP-1 cell; Homo sapiens [Demirel 2007]
- vasculature; Arabidopsis thaliana [Weichert 2012]
- WM-793B cell; Homo sapiens [Elliott 2009]

References:
[Klein 1994] Klein, C.; Entian, K.D. Genes involved in self-protection against the lantibiotic subtilin produced by Bacillus subtilis ATCC 6633 (1994), Appl. Environ. Microbiol., 60, 2793-2801.
[Franke 1999] Franke, C.M.; Tiemersma, J.; Venema, G.; Kok, J. Membrane topology of the lactococcal bacteriocin ATP-binding cassette transporter protein LcnC. Involvement of LcnC in lactococcin a maturation (1999), J. Biol. Chem., 274, 8484-8490.
[Wandersman 1998] Wandersman, C. Protein and peptide secretion by ABC exporters (1998), Res. Microbiol., 149, 163-170.
[Rince 1997] Rince, A.; Dufour, A.; Uguen, P.; Le Pennec, J.P.; Haras, D. Characterization of the lacticin 481 operon: the Lactococcus lactis genes lctF, lctE, and lctG encode a putative ABC transporter involved in bacteriocin immunity (1997), Appl. Environ. Microbiol., 63, 4252-4260.
[Koronakis 1993] Koronakis, V.; Hughes, C. Bacterial signal peptide-independent protein export: HlyB-directed secretion of hemolysin (1993), Semin. Cell Biol., 4, 7-15.
[Howard 1996] Howard, S.P.; Meiklejohn, H.G.; Shivak, D.; Jahagirdar, R. A TonB-like protein and a novel membrane protein containing an ATP-binding cassette function together in exotoxin secretion (1996), Mol. Microbiol., 22, 595-604.
[Janas 2003] Janas, E.; Hofacker, M.; Chen, M.; Gompf, S.; van der Does, C.; Tampe, R. The ATP hydrolysis cycle of the nucleotide-binding domain of the mitochondrial ATP-binding cassette transporter Mdl1p (2003), J. Biol. Chem., 278, 26862-26869.
[Gorbulev 2001] Gorbulev, S.; Abele, R.; Tampe, R. Allosteric crosstalk between peptide-binding, transport, and ATP hydrolysis of the ABC transporter TAP (2001), Proc. Natl. Acad. Sci. USA, 98, 3732-3737.
[Benabdelhak 2005] Benabdelhak, H.; Schmitt, L.; Horn, C.; Jumel, K.; Blight, M.A.; Holland, I.B. Positive co-operative activity and dimerization of the isolated ABC ATPase domain of HlyB from Escherichia coli (2005), Biochem. J., 386, 489-495.
[Zaitseva 2005] Zaitseva, J.; Jenewein, S.; Wiedenmann, A.; Benabdelhak, H.; Holland, I.B.; Schmitt, L. Functional characterization and ATP-induced dimerization of the isolated ABC-domain of the haemolysin B transporter (2005), Biochemistry, 44, 9680-9690.
[Herget 2006] Herget, M.; Tampe, R. Intracellular peptide transporters in human - compartmentalization of the "peptidome" (2006), Pflugers Arch., 453, 591-600.
[Jilaveanu 2005] Jilaveanu, L.B.; Zito, C.R.; Oliver, D. Dimeric SecA is essential for protein translocation (2005), Proc. Natl. Acad. Sci. USA, 102, 7511-7516.
[Koch 2006] Koch, J.; Guntrum, R.; Tampe, R. The first N-terminal transmembrane helix of each subunit of the antigenic peptide transporter TAP is essential for independent tapasin binding (2006), FEBS Lett., 580, 4091-4096.
[Or 2007] Or, E.; Rapoport, T. Cross-linked SecA dimers are not functional in protein translocation (2007), FEBS Lett., 581, 2616-2620.
[Chen 2006] Chen, Q.; Wu, H.; Kumar, R.; Peng, Z.; Fives-Taylor, P.M. SecA2 is distinct from SecA in immunogenic specificity, subcellular distribution and requirement for membrane anchoring in Streptococcus parasanguis (2006), FEMS Microbiol. Lett., 264, 174-181.
[Gibbons 2007] Gibbons, H.S.; Wolschendorf, F.; Abshire, M.; Niederweis, M.; Braunstein, M. Identification of two Mycobacterium smegmatis lipoproteins exported by a SecA2-dependent pathway (2007), J. Bacteriol., 189, 5090-5100.
[Wang 2008] Wang, H.; Na, B.; Yang, H.; Tai, P.C. Additional in vitro and in vivo evidence for SecA functioning as dimers in the membrane: dissociation into monomers is not essential for protein translocation in Escherichia coli (2008), J. Bacteriol., 190, 1413-1418.
[Hou 2008] Hou, J.M.; DLima, N.G.; Rigel, N.W.; Gibbons, H.S.; McCann, J.R.; Braunstein, M.; Teschke, C.M. ATPase activity of Mycobacterium tuberculosis SecA1 and SecA2 proteins and its importance to SecA2 function in macrophages (2008), J. Bacteriol., 190, 4880-4887.
[Keusekotten 2006] Keusekotten, K.; Leonhardt, R.M.; Ehses, S.; Knittler, M.R. Biogenesis of functional antigenic peptide transporter TAP requires assembly of pre-existing TAP1 with newly synthesized TAP2 (2006), J. Biol. Chem., 281, 17545-17551.
[Ernst 2006] Ernst, R.; Koch, J.; Horn, C.; Tampe, R.; Schmitt, L. Engineering ATPase activity in the isolated ABC cassette of human TAP1 (2006), J. Biol. Chem., 281, 27471-27480.
[Mori 2006] Mori, H.; Ito, K. The long alpha-helix of SecA is important for the ATPase coupling of translocation (2006), J. Biol. Chem., 281, 36249-36256.
[Perria 2006] Perria, C.L.; Rajamanickam, V.; Lapinski, P.E.; Raghavan, M. Catalytic site modifications of TAP1 and TAP2 and their functional consequences (2006), J. Biol. Chem., 281, 39839-39851.
[Sugai 2007] Sugai, R.; Takemae, K.; Tokuda, H.; Nishiyama, K. Topology inversion of SecG is essential for cytosolic SecA-dependent stimulation of protein translocation (2007), J. Biol. Chem., 282, 29540-29548.
[Demirel 2007] Demirel, O.; Waibler, Z.; Kalinke, U.; Gruenebach, F.; Appel, S.; Brossart, P.; Hasilik, A.; Tampe, R.; Abele, R. Identification of a lysosomal peptide transport system induced during dendritic cell development (2007), J. Biol. Chem., 282, 37836-37843.
[Jilaveanu 2007] Jilaveanu, L.B.; Oliver, D.B. In vivo membrane topology of Escherichia coli SecA ATPase reveals extensive periplasmic exposure of multiple functionally important domains clustering on one face of SecA (2007), J. Biol. Chem., 282, 4661-4668.
[Papadopoulos 2007] Papadopoulos, M.; Momburg, F. Multiple residues in the transmembrane helix and connecting peptide of mouse tapasin stabilize the transporter associated with the antigen-processing TAP2 subunit (2007), J. Biol. Chem., 282, 9401-9410.
[Erlandson 2008a] Erlandson, K.J.; Or, E.; Osborne, A.R.; Rapoport, T.A. Analysis of Polypeptide Movement in the SecY Channel during SecA-mediated Protein Translocation (2008), J. Biol. Chem., 283, 15709-15715.
[Zhao 2008] Zhao, C.; Haase, W.; Tampe, R.; Abele, R. Peptide specificity and lipid activation of the lysosomal transport complex ABCB9 (TAPL) (2008), J. Biol. Chem., 283, 17083-17091.
[Robson 2007] Robson, A.; Booth, A.E.; Gold, V.A.; Clarke, A.R.; Collinson, I. A large conformational change couples the ATP binding site of SecA to the SecY protein channel (2007), J. Mol. Biol., 374, 965-976.
[Mori Hiroyuk 2006] Mori Hiroyuk, M.H.; Ito Koreak, I.K. Different modes of SecY-SecA interactions revealed by site-directed in vivo photo-cross-linking (2006), Proc. Natl. Acad. Sci. USA, 103, 16159-16164.
[Yu 2006] Yu, L.; Yang, H.; Tai, P.C. Expression and purification of Pseudomonas aeruginosa SecA N-terminal domain: stimulation of ATPase activity of the SecAL43P mutant protein (2006), Protein Expr. Purif., 47, 629-633.
[Ahn 2009] Ahn, T.; Yun, C.H. Ca(2+)-induced stimulation of the membrane binding of Escherichia coli SecA and its association with signal peptides of secretory proteins (2009), Arch. Biochem. Biophys., 486, 125-131.
[Ohara 2008] Ohara, T.; Ohashi-Kobayashi, A.; Maeda, M. Biochemical characterization of transporter associated with antigen processing (TAP)-like (ABCB9) expressed in insect cells (2008), Biol. Pharm. Bull., 31, 1-5.
[Robson 2009] Robson, A.; Carr, B.; Sessions, R.B.; Collinson, I. Synthetic peptides identify a second periplasmic site for the plug of the SecYEG protein translocation complex (2009), FEBS Lett., 583, 207-212.
[Das 2008] Das, S.; Stivison, E.; Folta-Stogniew, E.; Oliver, D. Reexamination of the role of the amino terminus of SecA in promoting its dimerization and functional state (2008), J. Bacteriol., 190, 7302-7307.
[Bensing 2009] Bensing, B.A.; Sullam, P.M. Characterization of Streptococcus gordonii SecA2 as a paralogue of SecA (2009), J. Bacteriol., 191, 3482-3491.
[Mao 2009] Mao, C.; Hardy, S.J.; Randall, L.L. Maximal efficiency of coupling between ATP hydrolysis and translocation of polypeptides mediated by SecB requires two protomers of SecA (2009), J. Bacteriol., 191, 978-984.
[Rigel 2009] Rigel, N.W.; Gibbons, H.S.; McCann, J.R.; McDonough, J.A.; Kurtz, S.; Braunstein, M. The Accessory SecA2 System of Mycobacteria Requires ATP Binding and the Canonical SecA1 (2009), J. Biol. Chem., 284, 9927-9936.
[Cooper 2008] Cooper, D.B.; Smith, V.F.; Crane, J.M.; Roth, H.C.; Lilly, A.A.; Randall, L.L. SecA, the motor of the secretion machine, binds diverse partners on one interactive surface (2008), J. Mol. Biol., 382, 74-87.
[Nouwen 2009] Nouwen, N.; Berrelkamp, G.; Driessen, A.J. Charged amino acids in a preprotein inhibit SecA-dependent protein translocation (2009), J. Mol. Biol., 386, 1000-1010.
[Kawai 2009] Kawai, H.; Tanji, T.; Shiraishi, H.; Yamada, M.; Iijima, R.; Inoue, T.; Kezuka, Y.; Ohashi, K.; Yoshida, Y.; Tohyama, K.; Gengyo-Ando, K.; Mitani, S.; Arai, H.; Ohashi-Kobayashi, A.; Maeda, M. Normal formation of a subset of intestinal granules in Caenorhabditis elegans requires ABC transporters HAF-4 and HAF-9, which are highly homologous to human lysosomal peptide transporter TAPL (TAP-like) (2009), Mol. Biol. Cell, 20, 2979-2990.
[Elliott 2009] Elliott, A.M.; Al-Hajj, M. ABCB8 mediates doxorubicin resistance in melanoma cells by protecting the mitochondrial genome (2009), Mol. Cancer Res., 7, 79-87.
[Demirel 2010] Demirel, O.; Bangert, I.; Tampé, R.; Abele, R. Tuning the cellular trafficking of the lysosomal peptide transporter TAPL by its N-terminal domain (2010), Traffic, 11, 383-393.
[Bucking 2012] Bucking, C.; Schulte, P. Environmental and nutritional regulation of expression and function of two peptide transporter (PepT1) isoforms in a euryhaline teleost (2012), Comp. Biochem. Physiol. A, 161, 379-387.
[Rahmoun 2011] Rahmoun, M.; Gros, M.; Campisi, L.; Bassand, D.; Lazzari, A.; Massiera, C.; Narni-Mancinelli, E.; Gounon, P.; Lauvau, G. Priming of protective anti-Listeria monocytogenes memory CD8+ T cells requires a functional SecA2 secretion system (2011), Infect. Immun., 79, 2396-2403.
[Morita 2012] Morita, K.; Tokuda, H.; Nishiyama, K. Multiple SecA molecules drive protein translocation across a single translocon with SecG inversion (2012), J. Biol. Chem., 287, 455-464.
[Wu 2012] Wu, Z.C.; de Keyzer, J.; Kedrov, A.; Driessen, A.J. Competitive binding of the SecA ATPase and ribosomes to the SecYEG translocon (2012), J. Biol. Chem., 287, 7885-7895.
[Negom Kouodom 2012] Negom Kouodom, M.; Ronconi, L.; Celegato, M.; Nardon, C.; Marchiò, L.; Dou, Q.; Aldinucci, D.; Formaggio, F.; Fregona, D. Toward the selective delivery of chemotherapeutics into tumor cells by targeting peptide transporters: Tailored gold-based anticancer peptidomimetics (2012), J. Med. Chem., 55, 2212-2226.
[Ouyang 2010] Ouyang, J.; Cai, Z.; Xia, K.; Wang, Y.; Duan, J.; Zhang, M. Identification and analysis of eight peptide transporter homologs in rice (2010), Plant Sci., 179, 374-382.
[Weichert 2012] Weichert, A.; Brinkmann, C.; Komarova, N.; Dietrich, D.; Thor, K.; Meier, S.; Grotemeyer, M.; Rentsch, D. AtPTR4 and AtPTR6 are differentially expressed, tonoplast-localized members of the peptide transporter/nitrate transporter 1 (PTR/NRT1) family (2012), Planta, 235, 311-323.
[Shelton 2011] Shelton, C.; Raffel, F.; Beatty, W.; Johnson, S.; Mason, K. Sap transporter mediated import and subsequent degradation of antimicrobial peptides in Haemophilus (2011), PLoS Pathog., 7, e1002360.
[Dalal 2012] Dalal, K.; Chan, C.S.; Sligar, S.G.; Duong, F. Two copies of the SecY channel and acidic lipids are necessary to activate the SecA translocation ATPase (2012), Proc. Natl. Acad. Sci. USA, 109, 4104-4109.
[Wuensch 2013] Wuensch, T.; Schulz, S.; Ullrich, S.; Lill, N.; Stelzl, T.; Rubio-Aliaga, I.; Loh, G.; Chamaillard, M.; Haller, D.; Daniel, H. The peptide transporter PEPT1 is expressed in distal colon in rodents and humans and contributes to water absorption (2013), Am. J. Physiol. Gastrointest. Liver Physiol., 305, G66-G73.
[Ahn 2013] Ahn, H.; Yamada, Y.; Okamura, A.; Tsukamoto, K.; Kaneko, T.; Watanabe, S. Intestinal expression of peptide transporter 1 (PEPT1) at different life stages of Japanese eel, Anguilla japonica (2013), Comp. Biochem. Physiol. B, 166, 157-164.
[Brandsch 2013] Brandsch, M. Drug transport via the intestinal peptide transporter PepT1 (2013), Curr. Opin. Pharmacol., 13, 881-887.
[Poirier 2012] Poirier, A.; Belli, S.; Funk, C.; Otteneder, M.B.; Portmann, R.; Heinig, K.; Prinssen, E.; Lazic, S.E.; Rayner, C.R.; Hoffmann, G.; Singer, T.; Smith, D.E.; Schuler, F. Role of the intestinal peptide transporter PEPT1 in oseltamivir absorption: in vitro and in vivo studies (2012), Drug Metab. Dispos., 40, 1556-1565.
[Yang 2013] Yang, B.; Hu, Y.; Smith, D.E. Impact of peptide transporter 1 on the intestinal absorption and pharmacokinetics of valacyclovir after oral dose escalation in wild-type and PepT1 knockout mice (2013), Drug Metab. Dispos., 41, 1867-1874.
[Tumulka 2013] Tumulka, F.; Roos, C.; Loehr, F.; Bock, C.; Bernhard, F.; Doetsch, V.; Abele, R. Conformational stabilization of the membrane embedded targeting domain of the lysosomal peptide transporter TAPL for solution NMR (2013), J. Biomol. NMR, 57, 141-154.
[Feltcher 2015] Feltcher, M.E.; Gunawardena, H.P.; Zulauf, K.E.; Malik, S.; Griffin, J.E.; Sassetti, C.M.; Chen, X.; Braunstein, M. Label-free quantitative proteomics reveals a role for the Mycobacterium tuberculosis SecA2 pathway in exporting solute binding proteins and Mce transporters to the cell wall (2015), Mol. Cell. Proteomics, 14, 1501-1516.
[Brega 2013] Brega, S.; Caliot, E.; Trieu-Cuot, P.; Dramsi, S. SecA localization and SecA-dependent secretion occurs at new division septa in group B Streptococcus (2013), PLoS ONE, 8, e65832.
[Beale 2015] Beale, J.H.; Parker, J.L.; Samsudin, F.; Barrett, A.L.; Senan, A.; Bird, L.E.; Scott, D.; Owens, R.J.; Sansom, M.S.; Tucker, S.J.; Meredith, D.; Fowler, P.W.; Newstead, S. Crystal structures of the extracellular domain from PepT1 and PepT2 provide novel insights into mammalian peptide transport (2015), Structure, 23, 1889-1899.
[Komarova 2012] Komarova, N.; Meier, S.; Meier, A.; Grotemeyer, M.; Rentsch, D. Determinants for Arabidopsis peptide transporter targeting to the tonoplast or plasma membrane (2012), Traffic, 13, 1090-1105.